RAB35: pathway-derived functional interactions
Reactome functional interaction network. Organism: Homo sapiens.

RAB35 is acted on by [activation] TBC1D10A, TBC1D10B, TBC1D10C, TBC1D13, TBC1D24.
RAB35 is acted on by [catalysis] DENND1A, DENND1B, DENND1C, YWHAE.
RAB35 is functionally linked, without direction, to [same complex] CHM, CHML, GDI1, GDI2.